Text mining of the figure suggests these Homo sapiens genes: PCNA, CCND1, CDK6, SMAD2, SMAD3

Caption: Mechanistic diagram of HF against HAPH. Inflammation and proliferation in rats are induced by the hypoxic environment of high altitude, while HF prevents inflammation and proliferation by inhibiting the TGF-β1/Smad signaling pathway to exert therapeutic effects against HAPH
Paper: Halofuginone prevents inflammation and proliferation of high-altitude pulmonary hypertension by inhibiting the TGF-β1/Smad signaling pathway. Jiangtao Wang, et al. Sci Rep. 2025;15(NA). PMC11779860, F6
Pathway figure: Mechanistic diagram of HF against HAPH
